Operon: ryjA
Species: Escherichia coli K-12 MG1655
Database: RegulonDB 14.5
Location: 4277926-4278066, reverse strand
Promoter sequences: the transcription start is the capital letter

Genes in order:
1. ryjA (b4459): small RNA RyjA

Transcription units:
- ryjA, from promoter ryjAp (sigma38), start 0 from ryjA, sequence tgcggttaaaaagtatacttttacactggcgaagaaacgtcggtgacatacaattaaagcAtcaacaccaaccggaacctc; ends at a mapped terminator. Strong evidence, PMID 11448770.
